MNXR100075: Glycolate dehydrogenase

Reaction: a reduced ferredoxin [iron-sulfur] cluster + glyoxylate = an oxidized ferredoxin [iron-sulfur] cluster + glycolate
Not balanced or not checked.
Compounds:
- a reduced ferredoxin [iron-sulfur] cluster (MNXM169; metacycM:Reduced-ferredoxins), Fe2S2*8, charge 1, SMILES [*][*][Fe+2]1([*][*])[S-2][Fe+3]([*][*])([*][*])[S-2]1
- glyoxylate (MNXM69; chebi:36655), C2HO3, charge -1, SMILES O=CC(=O)[O-]
- an oxidized ferredoxin [iron-sulfur] cluster (MNXM178; metacycM:Oxidized-ferredoxins), Fe2S2*8, charge 2, SMILES [*][*][Fe+3]1([*][*])[S-2][Fe+3]([*][*])([*][*])[S-2]1
- glycolate (MNXM222; chebi:29805), C2H3O3, charge -1, SMILES O=C([O-])CO

The same reaction in each source database:
- BiGG GCLDH (Glycolate dehydrogenase): Glyoxylate + Reduced ferredoxin = Glycolate C2H3O3 + Oxidized ferredoxin
- ModelSEED rxn35210 (Glycolate dehydrogenase; R_GCLDH): Glycolate + Oxidizedferredoxin = Glyoxalate + 2 H+ + Reducedferredoxin
